Ortholog: trk/ktr system potassium uptake protein
KEGG ortholog K03498
Symbol: trkH, trkG, ktrB, ktrD

Functional classification:
* KEGG Orthology (KO) > Brite Hierarchies > Protein families: signaling and cellular processes > Transporters
* Transporters > Other transporters > Electrochemical potential-driven transporters

Genes in model organisms:
* Escherichia coli K-12 MG1655: trkG, trkH
* Bacillus subtilis subsp. subtilis 168: ktrD, ktrB
* Pseudomonas aeruginosa PAO1: trkH
* Synechocystis sp. PCC 6803: ntpJ

Cross-references:
* COG: COG0168
* TC: 2.A.38.1 2.A.38.4

References:
* Schlosser A et al. TrkH and its homolog, TrkG, determine the specificity and kinetics of cation transport by the Trk system of Escherichia coli. J Bacteriol 177:1908-10 (1995) PMID:7896723
* Holtmann G et al. KtrAB and KtrCD: two K+ uptake systems in Bacillus subtilis and their role in adaptation to hypertonicity. J Bacteriol 185:1289-98 (2003) doi:10.1128/jb.185.4.1289-1298.2003
